Reaction: Mg-13(1)-oxoprotoporphyrin 13-monomethyl ester + NADP(+) + 2 H2O = H(+) + Mg-13(1)-hydroxyprotoporphyrin 13-monomethyl ester + O2 + NADPH
Mass and charge balanced.

The same reaction in each source database:
- BiGG: 2 H2O H2O + Nicotinamide adenine dinucleotide phosphate + 13(1)-Oxo-magnesium-protoporphyrin IX 13-monomethyl ester = 2 H+ + 13(1)-Hydroxy-magnesium-protoporphyrin IX 13-monomethyl ester + Nicotinamide adenine dinucleotide phosphate - reduced + O2 O2
- BiGG: 2 H2O H2O + Nicotinamide adenine dinucleotide phosphate + 13(1)-Oxo-magnesium-protoporphyrin IX 13-monomethyl ester = H+ + Nicotinamide adenine dinucleotide phosphate - reduced + O2 O2 + 13(1)-Hydroxy-magnesium-protoporphyrin IX 13-monomethyl ester
- KEGG: 13(1)-Hydroxy-magnesium-protoporphyrin IX 13-monomethyl ester + NADPH + H+ + Oxygen <=> 13(1)-Oxo-magnesium-protoporphyrin IX 13-monomethyl ester + NADP+ + 2 H2O
- MetaCyc: 131-hydroxy-magnesium-protoporphyrin IX 13-monomethyl ester + NADPH + H+ + dioxygen => 131-oxo-magnesium-protoporphyrin IX 13-monomethyl ester + NADP+ + 2 H2O
- Rhea: Mg-13(1)-hydroxyprotoporphyrin 13-monomethyl ester + NADPH + O2 + H(+) = Mg-13(1)-oxoprotoporphyrin 13-monomethyl ester + NADP(+) + 2 H2O

Names: Mg-protoporphyrin IX monomethyl ester (oxidative) cyclase II; Magnesium-protoporphyrin-IX 13-monomethyl ester,NADPH oxygen oxidoreductase (hydroxylating); magnesium-protoporphyrin-IX 13-monomethyl ester,NADPH:oxygen oxidoreductase (hydroxylating); magnesium-protoporphyrin IX monomethyl ester (oxidative) cyclase
EC numbers: 1.14.13.81 (magnesium-protoporphyrin IX monomethyl ester (oxidative) cyclase)
Source identifiers: BiGG MPMECY2, BiGG MPOMMM, KEGG R06266, MetaCyc RXN-5283, Rhea 20541
MetaNetX MNXR101719
